# CAZyme families acting on beta-glucuronan;alginate

Family to substrate map curated by dbCAN from CAZy.

PL8: exo-b-1,4-glucuronan lyase (EC 4.2.2.-)
PL14: beta-1,4-glucuronan lyase (EC 4.2.2.14); acts on beta-glucuronan; alginate
PL20: endo-beta-1,4-glucuronan lyase (EC 4.2.2.14); acts on beta-glucuronan; alginate
PL31: endo-beta-1,4-glucuronan lyase (EC 4.2.2.14); acts on beta-glucuronan; alginate
PL38: endo-beta-1,4-glucuronan lyase (EC 4.2.2.14); acts on beta-glucuronan; alginate
PL5: endo-beta-1,4-glucuronan lyase (EC 4.2.2.14); acts on beta-glucuronan; alginate
PL7: endo-beta-1,4-glucuronan lyase (EC 4.2.2.14); acts on beta-glucuronan; alginate